AVPR1A
Organism: Homo sapiens
Protein name: Vasopressin V1a receptor

Ligands in cell-cell communication lists:
AVP (Vasopressin-neurophysin 2-copeptin): listed by Baccin 2019 (via LIANA), CellChatDB (via LIANA), CellChatDB v2, CellPhoneDB (via LIANA), CellPhoneDB v5, CellTalkDB, Cellinker (via LIANA), ConnectomeDB2025, EMBRACE (via LIANA), Guide to Pharmacology (via LIANA), HPMR (via LIANA), ICELLNET v2, LIANA consensus, LRdb, NicheNet v1, NicheNet v2, OmniPath ligrecextra, Pavlicev 2017, Qiao 2014, Ramilowski 2015, connectomeDB2020, iTALK; AVP signalling; secreted signaling; KEGG: hsa04080; Signaling by Vasopressin; ligand-receptor; GPCR; secreted ligand; literature supported; stimulation; PMID 10858434, 1560825, 8106369, 9884074, 9334232, 10780976, 9322919, 12446593, 9459574, 15084136, 9264324, 10866830, 9864265, 10519430, 16158071
OXT (Oxytocin-neurophysin 1 proprotein): listed by Baccin 2019 (via LIANA), CellPhoneDB v5, CellTalkDB, Cellinker (via LIANA), ConnectomeDB2025, EMBRACE (via LIANA), Guide to Pharmacology (via LIANA), ICELLNET v2, LIANA consensus, LRdb, NicheNet v1, NicheNet v2, OmniPath ligrecextra, Pavlicev 2017, Ramilowski 2015, connectomeDB2020, iTALK; Signaling by Oxytocin; ligand-receptor; GPCR; secreted ligand; literature supported; stimulation; PMID 30737392, 8106369, 9884074, 9334232, 9322919, 9459574, 9264324, 10519430, 12660315, 31664130
VIP (VIP peptides): listed by CellPhoneDB (via LIANA), CellTalkDB, LIANA consensus, NicheNet v1; predicted; PMID 32103204
CXCL12 (Stromal cell-derived factor 1): listed by CellTalkDB, LIANA consensus; PMID 29386406
(-)-Morphine: listed by MetaLinksDB; metabolite binding; score 427
2-Arachidonyl Glycerol ether: listed by MetaLinksDB; metabolite binding; score 205
AGT (Angiotensinogen): listed by NicheNet v1; predicted
ANXA1 (Annexin A1): listed by NicheNet v1; predicted
APP (Amyloid-beta precursor protein): listed by NicheNet v1; predicted
Acetaldehyde: listed by MetaLinksDB; metabolite binding; score 322
Acetylcholine: listed by MetaLinksDB; metabolite activation; score 921
Adenosine: listed by MetaLinksDB; metabolite binding; score 298
Alfentanil: listed by MetaLinksDB; metabolite binding; score 273
Amitriptyline: listed by MetaLinksDB; metabolite binding; score 286
Amoxapine: listed by MetaLinksDB; metabolite binding; score 214
Amphetamine: listed by MetaLinksDB; metabolite binding; score 365
Anandamide: listed by MetaLinksDB; metabolite binding; score 211
CCK (Cholecystokinin): listed by NicheNet v1; predicted
Carvedilol: listed by MetaLinksDB; metabolite binding; score 274
Chlorpromazine: listed by MetaLinksDB; metabolite binding; score 332
Ciprofloxacin: listed by MetaLinksDB; metabolite binding; score 282
Clenbuterol: listed by MetaLinksDB; metabolite binding; score 276
Cyclohexylamine: listed by MetaLinksDB; metabolite binding; score 307
D-Mannose: listed by MetaLinksDB; metabolite binding; score 322
Desipramine: listed by MetaLinksDB; metabolite binding; score 280
Dopamine: listed by MetaLinksDB; metabolite binding; score 398
EDN1 (Endothelin-1): listed by NicheNet v1; predicted
EDN2 (Endothelin-2): listed by NicheNet v1; predicted
EDN3 (Endothelin-3): listed by NicheNet v1; predicted
F2 (Prothrombin): listed by NicheNet v1; predicted
GAST (Gastrin): listed by NicheNet v1; predicted
GCG (Pro-glucagon): listed by NicheNet v1; predicted
GHRL (Appetite-regulating hormone): listed by NicheNet v1; predicted
GNRH1 (Progonadoliberin-1): listed by NicheNet v1; predicted
GRP (Gastrin-releasing peptide): listed by NicheNet v1; predicted
Glycine: listed by MetaLinksDB; metabolite binding; score 283
HCRT (Hypocretin neuropeptide precursor): listed by NicheNet v1; predicted
Histamine: listed by MetaLinksDB; metabolite binding; score 935; metabolite activation
KISS1 (Metastasis-suppressor KiSS-1): listed by NicheNet v1; predicted
KNG1 (Kininogen-1): listed by NicheNet v1; predicted
NMB (Neuromedin-B): listed by NicheNet v1; predicted
NMS (Neuromedin-S): listed by NicheNet v1; predicted
NMU (Neuromedin-U): listed by NicheNet v1; predicted
NPFF (Pro-FMRFamide-related neuropeptide FF): listed by NicheNet v1; predicted
NPS (Neuropeptide S): listed by NicheNet v1; predicted
NTS (Neurotensin/neuromedin N): listed by NicheNet v1; predicted
Norepinephrine: listed by MetaLinksDB; metabolite binding; score 933
Nortriptyline: listed by MetaLinksDB; metabolite binding; score 286
Oxymetazoline: listed by MetaLinksDB; metabolite binding; score 270
PA(16:0/16:0): listed by MetaLinksDB; metabolite binding; score 322
PE(16:0/16:0): listed by MetaLinksDB; metabolite binding; score 322
PMCH (Pro-MCH): listed by NicheNet v1; predicted
PROK1 (Prokineticin-1): listed by NicheNet v1; predicted
PROK2 (Prokineticin-2): listed by NicheNet v1; predicted
Palmitic acid: listed by MetaLinksDB; metabolite binding; score 945; metabolite activation
Polyoxyethylene 40 monostearate: listed by MetaLinksDB; metabolite binding; score 287
Prazosin: listed by MetaLinksDB; metabolite binding; score 436
Prostaglandin E1: listed by MetaLinksDB; metabolite binding; score 271
Prostaglandin E2: listed by MetaLinksDB; metabolite binding; score 928
QRFP (Orexigenic neuropeptide QRFP): listed by NicheNet v1; predicted
Retinal: listed by MetaLinksDB; metabolite binding; score 322
SAA1 (Serum amyloid A-1 protein): listed by NicheNet v1; predicted
Serotonin: listed by MetaLinksDB; metabolite binding; score 928
TAC1 (Protachykinin-1): listed by NicheNet v1; predicted
TAC3 (Tachykinin-3): listed by NicheNet v1; predicted
TRH (Pro-thyrotropin-releasing hormone): listed by NicheNet v1; predicted
Tamsulosin: listed by MetaLinksDB; metabolite binding; score 325
Thioproperazine: listed by MetaLinksDB; metabolite binding; score 275
Thromboxane A2: listed by MetaLinksDB; metabolite inhibition; score 921
Thymidine: listed by MetaLinksDB; metabolite binding; score 205
Trazodone: listed by MetaLinksDB; metabolite binding; score 209
Trehalose: listed by MetaLinksDB; metabolite binding; score 322
UTS2 (Urotensin-2): listed by NicheNet v1; predicted
UTS2B (Urotensin-2B): listed by NicheNet v1; predicted
Uridine 5'-diphosphate: listed by MetaLinksDB; metabolite binding; score 917
Valsartan: listed by MetaLinksDB; metabolite binding; score 417; metabolite activation
XCL1 (Lymphotactin): listed by NicheNet v1; predicted
XCL2 (Cytokine SCM-1 beta): listed by NicheNet v1; predicted
beta-Ionone: listed by MetaLinksDB; metabolite binding; score 322